Molybdopterin biosynthesis in Brucella abortus biovar 1 (strain 9-941)

Class: Cofactor biosynthesis

Member: GTP 3',8-cyclase, gene moaA (BruAb1_0964), UniProt Q57DG3, EC 4.1.99.22
  GTP + AH2 + S-adenosyl-L-methionine = (8S)-3',8-cyclo-7,8-dihydroguanosine 5'-triphosphate + 5'-deoxyadenosine + L-methionine + A + H(+) [RHEA:49576]
  Cofactors: [4Fe-4S] cluster
  Evidence for the pathway: by sequence model
Member: Cyclic pyranopterin monophosphate synthase, gene moaC (BruAb1_1148), UniProt Q57CZ7, EC 4.6.1.17
  (8S)-3',8-cyclo-7,8-dihydroguanosine 5'-triphosphate = cyclic pyranopterin phosphate + diphosphate [RHEA:49580]
  Function: Catalyzes the conversion of (8S)-3',8-cyclo-7,8-dihydroguanosine 5'-triphosphate to cyclic pyranopterin monophosphate (cPMP).
  Evidence for the pathway: by sequence model
